One subsystem of Recon3D, a genome-scale metabolic model of Homo sapiens: 40 reactions and 24 genes.

1. Acetylornithine deacetylase, EC 3.5.1.16, 3.5.1.14
   N2-Acetyl-L-ornithine + H2O -> Acetate + Ornithine  (cytosol)
   Genes: ACY1

2. Aspartoacylase
   N-acetyl-L-asparagine + H2O <-> Acetate + L-Asparagine  (cytosol)
   Genes: ACY3

3. Glycine amidinotransferase (c), EC 2.1.4.1
   L-Arginine + Glycine <-> Guanidinoacetate + Ornithine  (cytosol)
   Genes: GATM

4. Guanidinoacetate N-methyltransferase (c), EC 2.1.1.2
   S-Adenosyl-L-methionine + Guanidinoacetate <-> S-Adenosyl-L-homocysteine + Creatine cytosol + H+  (cytosol)
   Genes: GAMT or GAMT

5. Creatine transport to/from mitochondria via diffusion
   Creatine cytosol [cytosol] -> Creatine cytosol [mitochondria]

6. ATP Creatine kinase, EC 2.7.3.2
   ATP + Creatine cytosol -> ADP + H+ + Phosphocreatine  (mitochondria)
   Genes: CKMT1B or CKMT2 or CKMT1A

7. Phosphocreatine transport to/from mitochondria via diffusion
   Phosphocreatine [mitochondria] -> Phosphocreatine [cytosol]

8. Creatinine synthase
   Phosphocreatine -> Creatinine + Phosphate  (cytosol)

9. ATP Creatine kinase (c), EC 2.7.3.2
   ATP + Creatine cytosol -> ADP + H+ + Phosphocreatine  (cytosol)
   Genes: CKB or CKM

10. Ornithine Decarboxylase, EC 4.1.1.17
   H+ + Ornithine -> CO2 + Putrescine  (cytosol)
   Genes: ODC1

11. Spermidine synthase, EC 2.5.1.16
   S-Adenosylmethioninamine + Putrescine -> 5-Methylthioadenosine + H+ + Spermidine  (cytosol)
   Genes: SRM

12. Spermidine acetyltransferase, EC 2.3.1.57
   Acetyl-CoA + Spermidine <-> N1-Acetylspermidine + CoA + H+  (cytosol)

13. Spermidine acetyltransferase (N8), EC 2.6.1.29, 2.3.1.57
   Acetyl-CoA + Spermidine <-> CoA + H+ + N8-Acetylspermidine  (cytosol)

14. Deoxyhypusine Synthase, EC 2.5.1.46
   NAD+ + Spermidine <-> N-[(E)-4-ammoniobutylidene]propane-1,3-diaminium + H+ + NADH  (cytosol)

15. Deoxyhypusine Synthase
   N-[(E)-4-ammoniobutylidene]propane-1,3-diaminium <-> 1 3 Diaminopropane + 1-pyrrolinium  (cytosol)

16. RE0691, EC 2.6.1.82
   4-Aminobutanal <-> 1-pyrrolinium + H2O  (cytosol)

17. Spermine synthase, EC 2.5.1.22, 2.5.1.16
   S-Adenosylmethioninamine + Spermidine -> 5-Methylthioadenosine + H+ + Spermine  (cytosol)
   Genes: SMS or SRM

18. L-Glutamine:pyruvate aminotransferase Glutamate metabolism EC:2.6.1.15
   L-Glutamine + Pyruvate -> 2-oxoglutaramate + L-Alanine  (cytosol)

19. 2-Oxoglutaramate amidohydrolase Glutamate metabolism EC:3.5.1.3, EC 3.5.1.111
   2-oxoglutaramate + H2O -> 2-Oxoglutarate + Ammonium  (cytosol)
   Genes: NIT2

20. Alanine Transaminase, EC 2.6.1.42
   (S)-2-Aminobutanoate + 2-Oxoglutarate <-> 2-Oxobutanoate + L-Glutamate  (cytosol)

21. RE0689
   H2O + O2 + Spermidine -> Spermidine monoaldehyde 2 + Hydrogen peroxide + Ammonium  (extracellular space)
   Genes: AOC1

22. RE0690
   Spermidine monoaldehyde 2 + H2O + O2 -> Spermidine dialdehyde + Hydrogen peroxide + Ammonium  (extracellular space)
   Genes: AOC1

23. Arginase, EC 3.5.3.1
   L-Arginine + H2O -> Ornithine + Urea  (cytosol)
   Genes: ARG1 or ARG2

24. Urea transport via diffusion
   Urea [cytosol] <-> Urea [mitochondria]
   Genes: AQP9

25. L-glutamate 5-semialdehyde dehydratase (spontaneous)
   L-Glutamate 5-semialdehyde -> 1-Pyrroline-5-carboxylate + H2O + H+  (cytosol)

26. Arginase (m), EC 3.5.3.1
   L-Arginine + H2O -> Ornithine + Urea  (mitochondria)
   Genes: ARG2

27. Ornithine carbamoyltransferase, irreversible, EC 2.1.3.3
   Carbamoyl phosphate + Ornithine -> L-Citrulline + H+ + Phosphate  (mitochondria)
   Genes: OTC

28. L-Ornithine:2-oxo-acid aminotransferase, EC 2.6.1.13
   2-Oxoglutarate + Ornithine <-> L-Glutamate 5-semialdehyde + L-Glutamate  (mitochondria)
   Genes: OAT

29. L-Glutamate 5-semialdehyde:NAD+ oxidoreductase Arginine and proline metabolism EC:1.5.1.12, EC 1.2.1.88
   L-Glutamate 5-semialdehyde + H2O + NAD+ <-> L-Glutamate + 2 H+ + NADH  (mitochondria)
   Genes: ALDH4A1

30. N acteylglutamate synthase  mitochondrial, EC 2.3.1.1
   Acetyl-CoA + L-Glutamate -> N-Acetyl-L-glutamate + CoA + H+  (mitochondria)
   Genes: NAGS

31. Glutamate 5-kinase (m), EC 2.7.2.11
   ATP + L-Glutamate -> ADP + L-Glutamate 5-phosphate  (mitochondria)
   Genes: ALDH18A1

32. Glutamate-5-semialdehyde dehydrogenase, mitochondria, EC 1.2.1.41
   L-Glutamate 5-phosphate + H+ + NADPH -> L-Glutamate 5-semialdehyde + NADP+ + Phosphate  (mitochondria)
   Genes: ALDH18A1

33. Sarcosine dehydrogenase (m)
   FAD + Sarcosine + 5,6,7,8-Tetrahydrofolate -> FADH2 + Glycine + 5,10-Methylenetetrahydrofolate  (mitochondria)
   Genes: SARDH

34. Carbamoyl phosphate synthase (ammonia), EC 6.3.4.16
   2 ATP + CO2 + H2O + Ammonium -> 2 ADP + Carbamoyl phosphate + 3 H+ + Phosphate  (mitochondria)
   Genes: CPS1

35. L-Glutamine:pyruvate aminotransferase Glutamate metabolism EC:2.6.1.15
   L-Glutamine + Pyruvate -> 2-oxoglutaramate + L-Alanine  (mitochondria)

36. 2-Oxoglutaramate amidohydrolase Glutamate metabolism EC:3.5.1.3, EC 3.5.1.111
   2-oxoglutaramate + H2O -> 2-Oxoglutarate + Ammonium  (mitochondria)
   Genes: NIT2

37. RE0688
   H2O + O2 + Spermine -> Spermine monoaldehyde + Hydrogen peroxide + Ammonium  (extracellular space)
   Genes: AOC1

38. RE0827
   Spermine monoaldehyde + H2O + O2 -> Spermine dialdehyde + Hydrogen peroxide + Ammonium  (extracellular space)
   Genes: AOC1

39. RE0828
   H2O + O2 + Spermidine -> Spermidine monoaldehyde 1 + Hydrogen peroxide + Ammonium  (extracellular space)
   Genes: AOC1

40. RE3367
   Spermidine monoaldehyde 1 + H2O + O2 -> Spermidine dialdehyde + Hydrogen peroxide + Ammonium  (extracellular space)
   Genes: AOC1

Genes: ACY1, CKMT1B, CKMT2, CKMT1A, ALDH18A1, GAMT, GATM, OTC, AQP9, ALDH4A1, NIT2, AOC1, ACY3, ARG1, ARG2, NAGS, CKB, CKM, SRM, ODC1, OAT, SARDH, SMS, CPS1

Subsystem: Urea cycle